NLR-mediated signaling pathway in mammals
Cross Kingdom Immunity: The Role of Immune Receptors and Downstream Signaling in Animal and Plant Cell Death. Thibault Roudaire, et al. Front Immunol. 2020;11:612452. PMC7982415, F4

NLR-mediated signaling pathway in mammals. The recognition of PAMPs/DAMPs [Pathogen-Associated Molecular Patterns/Damage-Associated Molecular Patterns) by NLRs (NOD (Nucleotide-binding oligomerization domain)-like receptor proteins: NLRCs, NLRPs] promotes the recruitment of procaspase-1 (Pro-Casp1) through homotypic domain interaction, forming a large cytoplasmic complex named inflammasome. In some situation, the adaptor ASC (apoptosis-associated speck-like protein containing a CARD domain) can take part to the complex, bridging the receptor to procaspase-1. The procaspase-1 undergoes auto-activation and processing of its 2 active sub-units (p10 and p20) which assemble into a tetrameric active form. Active caspase-1 catalyzes the cleavage of proIL-18 (proInterleukine-18), proIL-1β (proInterleukine-1β) into mature cytokines, and gasdermin-D releasing the PFD domain that can oligomerizes and anchors into the membrane to form pores. Processing of gasdermin-D can also be ensured by caspase-4 and caspase-5, which are activated after LPS binding. The gasdermin PFD can also form pores into the mitochondrial membrane that induce K+ release and ROS production. In addition, pores created in the plasma membrane by PFD also lead to IL1β and IL18 release and to an ion imbalance that finally results in pyroptosis. The recognition of PAMPs/DAMPs by NOD1/2 promotes the formation of the NODosome composed of the sensor and the protein RIP2 (Receptor Interacting Protein 2) through CARD-dependent homotypic interaction. RIP2 can then recruit TAB1/TAB2/3/TAK1 and IKK complexes that engage MAPK and NF-kB signaling pathways leading to the production of pro-inflammatory cytokines.

Candidate Homo sapiens genes, from OCR of the figure and alias matching: NOD1, IFI16, AIM2, NLRP3, IL18, TAB2, TAB1, GSDMD, CASP1, CASP4, CASP5
